Curated chemical-gene interactions, Comparative Toxicogenomics Database
Organism: Cricetulus griseus

The compound results in decreased activity of protein:
- HMGCR (PMID 9779586)

Compound: Ketocholesterols (MeSH D007653)
